Organism: Cupriavidus taiwanensis (strain DSM 17343 / BCRC 17206 / CCUG 44338 / CIP 107171 / LMG 19424 / R1) (Ralstonia taiwanensis (strain LMG 19424))

Sub-pathway: iminoaspartate from L-aspartate (dehydrogenase route)
Step 1 of 1: L-aspartate dehydrogenase, gene nadX (RALTA_B0572), UniProt B3R8S4, EC 1.4.1.21
  L-aspartate + NADP(+) + H2O = oxaloacetate + NH4(+) + NADPH + H(+) [RHEA:11784]
  L-aspartate + NAD(+) + H2O = oxaloacetate + NH4(+) + NADH + H(+) [RHEA:11788]
  Evidence for the pathway: by sequence model

Pathway: NAD(+) biosynthesis (cofactor biosynthesis) in Cupriavidus taiwanensis (strain DSM 17343 / BCRC 17206 / CCUG 44338 / CIP 107171 / LMG 19424 / R1) (Ralstonia taiwanensis (strain LMG 19424)).
